# Argininosuccinate synthase (gene ARGG, UniProt Q2NEC4, HMDBP12553); also called Citrulline--aspartate ligase

Organism: Methanosphaera stadtmanae DSM 3091
EC: 6.3.4.5
Domains: Arginosuc_synth (PF00764)

## Reactions
Adenosine triphosphate + Citrulline + L-Aspartic acid = Adenosine monophosphate + Pyrophosphate + Argininosuccinic acid (experimental data; R01954)

## Pathways
Alanine, aspartate and glutamate metabolism (map00250); Arginine biosynthesis (map00220); Biosynthesis of amino acids (map01230); Biosynthesis of secondary metabolites (map01110); L-arginine biosynthesis

## Associated metabolites
Carbamoyl

## Gene Ontology
Biological process: arginine biosynthetic process
Cellular component: cytoplasm
Molecular function: ATP binding; argininosuccinate synthase activity

## References
PMID 16385054